bisphenol A glucuronide
Homo sapiens, Comparative Toxicogenomics Database, MeSH C512161

Bisphenol A glucuronide binds to protein:
- ABCC3 (PMID 22552776)

Bisphenol A glucuronide results in increased expression of protein:
- FABP4 (PMID 26018136)

Interactions in context:
- GSTP1 gene polymorphism affects the abundance of bisphenol A glucuronide (PMID 29411558)

Effects on cell and tissue processes:
- bisphenol A glucuronide results in increased positive regulation of fat cell differentiation, in Stem Cells, Adipocytes, Cells, Cultured (PMID 26018136)
